A human disease entry

Name of this disease: Sarcoidosis
KEGG disease H01309
Category: Immune system disease

Sarcoidosis is a multisystem disease characterized by granulomatous inflammation throughout the body afflicting different organ systems. Pulmonary complaints are most common, however, cardiac, optic, and neurologic manifestations carry high mortality and morbidity. Although the exact cause of sarcoidosis has yet to be discovered, it is believed that certain genetic predispositions in conjunction with environmental triggers are at the crux of the disease process.

## Classification
Human diseases in ICD-11 classification > 04 Diseases of the immune system > Certain disorders involving the immune system > 4B20  Sarcoidosis

## Comment
About early-onset sarcoidosis (EOS), please refer to Blau syndrome [DS:H00285].

## Cross-references
ICD-11: 4B20
MeSH: D012507

## References
Seve P et al. Sarcoidosis: A Clinical Overview from Symptoms to Diagnosis. Cells 10:cells10040766 (2021) doi:10.3390/cells10040766
Cooper D and Suau S. Sarcoidosis. Immunol Allergy Clin North Am 43:583-591 (2023) doi:10.1016/j.iac.2022.10.011
